GPX6 (Homo sapiens): relations recorded in HumanCyc
These relations were computed from reaction records, so a cited paper may support only one of the underlying steps.

GPX6 catalyses a step that follows the step catalysed by ACOX1 [PMID 17458872]; ACOX2 [PMID 8387517]; ACOX3; AOC1 [PMID 3619451, 3693360, 7040832, 8144586, 9639555, 10047787 and 3 more]; AOC2 [PMID 3619451, 3693360, 9639555, 17400359, 18936159, 19219623 and 1 more]; AOC3 [PMID 3619451, 3693360, 8920635, 9639555, 9653080, 17400359 and 3 more]; AOX1 [PMID 43154, 11050152, 14709625]; BZW1; CYBB; DAO [PMID 16616139]; DUOX1 [PMID 3619451, 3693360, 9639555, 11514595, 15972824, 18936159 and 1 more]; DUOX2 [PMID 3619451, 3693360, 9639555, 11514595, 15972824, 18936159 and 1 more]; ERO1A [PMID 11707280]; ERO1B [PMID 11707280]; ESD [PMID 4436331]; ETHE1 [PMID 19136963, 23144459]; GFER; GSS [PMID 7646467]; HAGH; HAO1; HAO2; IL4I1 [PMID 3619451, 3693360, 9639555, 17356132, 18936159, 19219623]; LOX [PMID 41816, 3619451, 3693360, 5246001, 9639555, 18936159 and 1 more]; LOXL1 [PMID 41816, 3619451, 3693360, 5246001, 9639555, 18936159 and 1 more]; LOXL2 [PMID 41816, 3619451, 3693360, 5246001, 9639555, 18936159 and 1 more].
GPX6 catalyses a step that follows the step catalysed by LOXL3 [PMID 41816, 3619451, 3693360, 5246001, 9639555, 18936159 and 2 more]; LOXL4 [PMID 41816, 3619451, 3693360, 5246001, 9639555, 18936159 and 1 more]; MAOA [PMID 3996536, 4156831, 11134050, 11812236]; MAOB [PMID 3996536, 4156831, 11134050, 16402116]; N6AMT1 [PMID 21193388]; NOX1; NOX3; NOX4; NOX5; PAOX; PCYOX1; PIPOX [PMID 10642506, 10772957]; PNPO [PMID 12824491]; PPOX [PMID 8771201]; QSOX1; QSOX2; RNLS [PMID 3619451, 3693360, 9639555, 18936159, 19219623, 21699903 and 1 more]; SMOX [PMID 12141946, 12727196]; SUOX [PMID 956383]; TRMT112 [PMID 21193388]; TST [PMID 25225291]; XDH [PMID 6094556].